hamamelose (cpd29097) in ModelSEED biochemistry

formula C6H12O6, charge 0, mass 180.157

Formed in:
- 2 H2O + HBP <=> 2 Phosphate + 4 H+ + hamamelose (rxn28904)
Consumed in:
- hamamelose <=> 2-Carboxy-D-arabinitol (rxn28905)